# cellulose degradation locus of Prevotella sp. Sc00033 (PUL0241)

Experimentally studied polysaccharide utilization locus (dbCAN-PUL).
Substrate: cellulose
Direction: degradation
Organism: Prevotella sp. Sc00033
Genome: JX424622, 7409-20096
Loci: AGH14043.1-AGH14049.1
Evidence: fosmid library screen, sequence homology analysis
PMID: 24448980
CAZyme families: GH36,GH5_4
Paper: Analysis of the bovine rumen microbiome reveals a diversity of Sus-like polysaccharide utilization loci from the bacterial phylum Bacteroidetes. 24448980, J Ind Microbiol Biotechnol. 2014 Mar;41(3):601-6. doi: 10.1007/s10295-013-1395-y. Epub 2014 Jan 22.

Several unique Sus-like polysaccharide utilization loci (PULs) were identified from bacteria resident in bovine rumen microbiomes through functional screening of a fosmid library. The loci were phylogenetically assigned to the genus Prevotella within the phylum Bacteroidetes. These findings were augmented by a bioinformatic re-evaluation of ruminal Prevotella genomes, revealing additional loci not previously reported in the literature. Analysis of Bacteroidales-affiliated genomes reconstructed from a bovine rumen metagenome in a previous study further expanded the diversity of Sus-like PULs resident in this microbiome. Our findings suggest that Sus-like systems represent an important mechanism for degradation of a range of plant-derived glycans in ruminants.

Genes in order:

AGH14043.1, 1-1365 (-): hypothetical protein
AGH14044.1, 1390-3132 (-): SusD
AGH14045.1, 3148-6321 (-): transporter, TC 1.B.14.6.2
AGH14046.1, 6361-7494 (-): CAZyme, GH5_4
AGH14047.1, 7676-10453 (-): transcription factor, HTH_AraC,HTH_AraC,DBD-SUPERFAMILY + 0036286,DBD-SUPERFAMILY + 0035607
AGH14048.1, 10536-11447 (-): CAZyme, GH36
AGH14049.1, 11468-12688 (-): CAZyme, GH36